Regulon: HypR regulon
Species: Shewanella frigidimarina NCIMB 400
Database: RegPrecise 3
Biological process: Proline and 4-hydrohyproline utilization
Effector: Proline; 4-hydroxyproline
Regulator family: GntR/Others
Regulator locus tag: Sfri_1551
Regulog: HypR - Shewanellaceae
Regulator type: Transcription factor
Regulation mode: activator (repressor)
Size: 3 genes in 3 operons
Method: comparative genomics reconstruction; positions are relative to the first gene's start codon

Regulated operons:
- prdP. Site: ATTGTATACAAT at -138 (score 5.3). Genes: prdP (Sfri_3046): Proline dipeptidase.
- omp (COG1629). Site: ATTGTTTATAAT at -244 (score 4). Genes: omp (COG1629) (Sfri_2628): TonB-dependent receptor.
- putA. Site: ATTGTATACAAA at -76 (score 5.4). Genes: putA (Sfri_0568): Proline dehydrogenase (EC 1.5.99.8) (Proline oxidase) / Delta-1-pyrroline-5-carboxylate dehydrogenase (EC 1.5.1.12).
